didymellamide B biosynthetic gene cluster (FunBGCs FBGC00509)

Organism: Alternaria solani A17
Core enzymes: PKS-NRPS

Genes, in cluster order
- asolS (BBJ34510.1): polyketide synthase-nonribosomal peptide synthetase AsolS
- asolC (BBJ34511.1): trans-acting enoylreductase AsolC
- asolB (BBJ34512.1): cytochrome P450 monooxygenase AsolB
- asolD (BBJ34513.1): NADH-dependent flavin oxidoreductase AsolD
- asolM (BBJ34514.1): methyltransferase AsolM
- asolR (BBJ34515.1): transcription factor AsolR
- asolT (BBJ34516.1): major facilitator superfamily transporter AsolT
- asolA (BBJ34517.1): cytochrome P450 monooxygenase AsolA
- asolE (BBJ34518.1): short-chain dehydrogenase/reductase AsolE

References: doi:10.1016/j.tetlet.2016.05.043